EC 1.8.1.7: glutathione-disulfide reductase (BRENDA) (part 12 of 17)
Reaction: 2 glutathione +

Source tissue (continued):
- erythrocyte; Homo sapiens, Sus scrofa, Oryctolagus cuniculus, Rattus norvegicus, Bos taurus, Camelus dromedarius [Schirmer 1989, Schulz 1978, Boggaram 1979, Boggaram 1978, Harding 1973, Worthington 1974, Worthington 1976, Worthington 1975, Nakashima 1976, Krohne-Ehrich 1971, Untucht-Grau 1981, Mannervik 1976, Cunningham 1994, Stoll 1997, Carlberg 1985b, Erat 2005b, Sarma 2003, Dringen 2002, Erat 2003, Rice 2005, Erat 2006, Bulbul 2008, Sentuerk 2008, Sentuerk 2009, Senturk 2008]
- erythrocyte; further papers [Senturk 2009, Iribarne 2009, Abd Ellah 2008, Rousar 2010, Grellier 2010, Al-Senaidy 2010, Karaman 2012]
- frond; Pteris vittata, Pteris ensiformis [Kertulis-Tartar 2009]
- germ; Triticum aestivum [Harding 1973]
- gill; Cyprinus carpio [Franco 2008]
- gill (highest mRNA expression of mitochondrial isoform of Liza haematocheila glutathione reductase is observed in the gill tissue under normal physiological conditions); Planiliza haematocheilus [Harasgama 2020]
- GLC-4 cell (doxorubicin-sensitive lung cancer cell line); Homo sapiens [Bjoerkhem-Bergman 2002]
- GLC-4/ADR cell (doxorubicin-insensitive lung cancer cell line expressing the MRP multi-drug resistant protein); Homo sapiens [Bjoerkhem-Bergman 2002]
- heart; Rattus norvegicus [Erat 2007, Adem 2016]
- heart (expression only before puberty); Mus musculus [Su 2005]
- Hep-G2 cell; Homo sapiens [Yang 2006, Arning 2008]
- HL-60 cell (doxorubicin-insensitive leukemic cell line HL-60-R, a subclone of HL-60); Homo sapiens [Bjoerkhem-Bergman 2002]
- HT-22 cell; Mus musculus [Hoffmann 2017]
- intestine (mucosa); Bos taurus [Cunningham 1994, Francescutti 1996, Iio 1993]
- kernel; Oryza sativa [Ida 1971a, Ida 1971b]
- kidney; Mus musculus, Homo sapiens, Bos taurus, Ovis aries, Rattus norvegicus [Dringen 2002, Erat 2007, Tandogan 2010a, Can 2010]
- kidney (tubule and cortex, developmental changes in enzyme activity from fetal prenatal over neonatal to adult stage, overview, gradual increase with maximum at adult age); Rattus norvegicus [Fujii 2002]
- L-1210 cell; Mus musculus [Rice 2005]
- larva; Setaria cervi [Yadav 2013]
- leaf; Spinacia oleracea, Medicago sativa, Onobrychis viciifolia, Pisum sativum, Triticum aestivum, Vigna unguiculata, Nicotiana tabacum, Arabidopsis thaliana, Populus trichocarpa [Schirmer 1989, Kidambi 1990, Bielawski 1986, Wirth 1978, Halliwell 1978, Lascano 2001, Chew 2003, Contour-Ansel 2006, Romero-Puertas 2006, Yannarelli 2007, Ding 2009, Marty 2009, Mhamdi 2010, Garnik 2016, Ding 2016, Liu 2020]
- leaf (PtGR2 has a significantly high level in leaf indicating that PtGR2 might have a very pivotal role in leaves); Populus trichocarpa [Liu 2020]
- leaf (expressed throughout different tissues and developmental stages of leaves); Hevea brasiliensis [Deng 2015]
- leaf (the early decrease of glutathione reductase activity in leaves treated with polyamines can be due to a direct interaction of these compounds with the enzyme); Spinacia oleracea [Erat 2008]
- lens; Homo sapiens [Rachdan 2005]
- lens fiber; Homo sapiens [Schirmer 1989, Harding 1973]
- lens glutathione reductase plays a key role in maintaining thiol groups in the lens, and its activity decreases with aging and cataract formation. The glutathione reductase activity in the cortex and nucleus of the cataractous lenses is significantly lower than that of the aged clear lenses. The highest activity in the cortex is observed in the clear aged lenses. The combination of thioredoxin and thioredoxin reductase revives the activity of glutathione reductase from both the cortex and nucleus of aged clear lenses. In cataract lenses (grade II and grade IV), there is a statistically significant recovery of glutathione reductase activity in the cortex, but not in the nucleus. No recovery is observed when thioredoxin or thioredoxin reductase are used separately. alpha-Crystallin successfully revives glutathione reductase activity in the cortex of cataract grade II lenses, but not in the nucleus. The combination of alpha-crystallin and thioredoxin/thioredoxin reductase gives a further increase of activity. Thioltransferase alone revives some of the glutathione reductase activity but together with the thioredoxin/thioredoxin reductase system gives no statistically significant enhancement of glutathione reductase activity; Homo sapiens [Yan 2007]
- lens the combination of thioredioxin and thioredoxin reductase revives the activity of glutathione reductase from both the cortex and nucleus of aged clear lenses. In cataract lenses (grade II and grade IV) there is a statistically significant recovery of glutathione reductase activity in the cortex, but not in the nucleus. alpha-Crystallin successfully revives glutathione reductase activity in the cortex of cataract grade II lenses, but not in the nucleus. the combination of alpha-crystallin and thioredoxin/thioredoxin reductase gives a further increase in activity. Both disulfide bond formation and protein unfolding are responsible for glutathione inactivation; Homo sapiens [Yan 2007]
- leukemia cell; Mus musculus [Rice 2005]
- leukocyte; Homo sapiens [Schirmer 1989]
- liver; Mus musculus, Rattus norvegicus, Bos taurus, Oryctolagus cuniculus, Meriones unguiculatus, Equus caballus, Gallus gallus, Trachemys scripta, Oncorhynchus mykiss, Cyprinus carpio [Schirmer 1989, Carlberg 1985a, Zanetti 1979, Zanetti 1986, Carlberg 1981a, Le Trang 1983, Carlberg 1981b, Lopez-Barea 1979, Carlberg 1975, Garcia-Alfonso 1993, Erat 2005a, Dringen 2002, Pivetta 2006, Erat 2007, Willmore 2007, Tekman 2008, Ulusu 2007, Abd Ellah 2008, Franco 2008, Tandogan 2010b, Ekinci 2013, Parrilha 2014]
- liver (expression only before puberty); Mus musculus [Su 2005]
- liver (high enzyme content); Mus musculus, Homo sapiens, Bos taurus, Ovis aries [Dringen 2002]
- lung; Rattus norvegicus [Erat 2007]
- lung (expression only before puberty); Mus musculus [Su 2005]
- lung (mainly in epithelium, low content in alveoli, developmental changes in enzyme activity from fetal prenatal over neonatal to adult stage, overview, substantially constant); Rattus norvegicus [Fujii 2002]
- macrophage; Homo sapiens [Lalaouni 2007]
- MCF-7 cell; Homo sapiens [Zhao 2009b]
- metacestode (i.e. cysticeri, recovered from peritoneal cavity of 6-8 months before inoculated female Balb/c mice); Taenia crassiceps [Rendon 2004]
- microglia; Homo sapiens [Dringen 2002]
- microplasmodium; Physarum polycephalum [Minami 2003]
- muscle; Scombridae, Rattus norvegicus, Lithobates sylvaticus [Schirmer 1989, Erat 2007, Dawson 2017]
- mycelium; Phycomyces blakesleeanus [Montero 1988]
- NCI-H226 cell; Homo sapiens [Zhao 2009b]
- needle; Picea rubens [Hausladen 1994]
- neuron; Homo sapiens [Dringen 2002]
- oligodendroglial cell; Homo sapiens [Dringen 2002]
- OVCAR-3 cell; Homo sapiens [Zhao 2009b]
- pancreas (localization of the enzyme in pancreatic tissue, overview); Rattus norvegicus [Nagaoka 2004]
- pancreatic acinar cell (pancreas, lower expression level than in islet cells); Rattus norvegicus [Nagaoka 2004]
- pancreatic islet; Rattus norvegicus [Malaisse 1985]
- pancreatic islet (high expression level); Rattus norvegicus [Nagaoka 2004]
- placenta; Homo sapiens [Hu 2007]
- platelet; Homo sapiens [Schirmer 1989, Moroff 1978]
- renal cortex; Bos taurus [Tandogan 2010a, Tandogan 2011, Tandogan 2010c]
- retina; Ovis aries [Harding 1973]
- root; Pisum sativum, Triticum aestivum, Ipomoea batatas, Oryza sativa, Arabidopsis thaliana, Populus trichocarpa [Bielawski 1986, Yannarelli 2007, Chen 2009, Hong 2009, Wu 2013, Yu 2013, Liu 2020]
- root (HvGR2 is mainly expressed in root tissue. HvGR2 is upregulated in response to Fe-deficiency. Glutathione reductase is not post-transcriptionally regulated); Hordeum vulgare [Bashir 2007]
- root (TaGR2 is mainly expressed in root tissue. TaGR2 is upregulated in response to Fe-deficiency. Glutathione reductase is not post-transcriptionally regulated); Triticum aestivum [Bashir 2007]
- root (glutathione reductase increases in response to Fe-deficiency); Zea mays, Oryza sativa [Bashir 2007]
- root (seedling); Oryza sativa [Tsai 2005]
- seedling; Oryza sativa [Tsai 2005, Hong 2009, Wu 2013]
- shoot; Oryza sativa [Wu 2013]
- shoot (HvGR1 is mainly expressed in shoot tissue. HvGR1 is upregulated in response to Fe-deficiency. Glutathione reductase is not post-transcriptionally regulated); Hordeum vulgare [Bashir 2007]
- shoot (TaGR1 is mainly expressed in shoot tissue. Expression of TaGR1 is not elevated in response to Fe-deficiency); Triticum aestivum [Bashir 2007]
- shoot (glutathione reductase increases in response to Fe-deficiency); Zea mays, Oryza sativa [Bashir 2007]
- sperm; Homo sapiens [Williams 2004]
- spermatid (at the site of mitochondrial sheath formation in elongating spermatids, absent in mature sperm); Mus musculus, Rattus norvegicus [Su 2005]
- spleen; Rattus norvegicus [Gonul Baltaci 2018]
- stem; Populus trichocarpa [Liu 2020]
- stomach; Rattus norvegicus [Erat 2007]
- tachyzoite; Neospora caninum [Venancio-Brochi 2021]
- testicle; Rattus norvegicus [Erat 2007]
- testis (accumulation after puberty); Mus musculus, Rattus norvegicus [Su 2005]
- thallus; Riccia fluitans [Burritt 2008]
- trophozoite; Plasmodium falciparum [Sarma 2003]
- U-1285 cell (doxorubicin-sensitive lung cancer cell line); Homo sapiens [Bjoerkhem-Bergman 2002]
- U-1285dox cell (doxorubicin-insensitive lung cancer cell line expressing the MRP multi-drug resistant protein); Homo sapiens [Bjoerkhem-Bergman 2002]

References:
[Schirmer 1989] Schirmer, R.H.; Krauth-Siegel, R.L.; Schulz, G.E. Glutathione reductase (1989), Coenzymes and cofactors, Glutathione, Chem. Biochem. Med. Aspects Pt. A (Dolphin D, Poulson R, Avromonic O, eds. ) John Wiley & Sons, New York, 3, 553-596.
[Carlberg 1985a] Carlberg, I.; Mannervik, B. Glutathione reductase (1985), Methods Enzymol., 113, 484-490.
[Moroff 1978] Moroff, G.; Kosow, D.P. Characterization of human platelet glutathione reductase (1978), Biochim. Biophys. Acta, 527, 327-336.
[Schulz 1978] Schulz, G.E.; Schirmer, R.H.; Pai, E.F. The three-diemensional structure of glutathione reductase and its substrate complexes at 0.3 nm resolution (1978), Flavins and Flavoproteins (Proc. Int. Symp. , 6th, Meeting, Yagi, K. , Yamano, T. , eds. ), , 557-567.
[Kidambi 1990] Kidambi, S.P.; Mahan, J.R.; Matches, A.G. Purification and thermal dependence of glutathione reductase from two forage legume species (1990), Plant Physiol., 92, 363-367.
[Montero 1988] Montero, S.; De Arriaga, D.; Soler, J. Purification and characterization of glutathione reductase from mycelium of Phycomyces blakesleeanus (1988), Biochim. Biophys. Acta, 952, 56-66.
[Boggaram 1979] Boggaram, V.; Brobjer, T.; Larson, K.; Mannervik, B. Purification of glutathione reductase from porcine erythrocytes by the use of affinity chromatography on 2,5-ADP-Sepharose 4B and crystallization of the enzyme (1979), Anal. Biochem., 98, 335-340.
[Boggaram 1978] Boggaram, V.; Larson, K.; Mannervik, B. Characterization of glutathione reductase from porcine erythrocytes (1978), Biochim. Biophys. Acta, 527, 337-347.
[Harding 1973] Harding, J.J. Affinity chromatography in the purification of glutathione reductase (1973), J. Chromatogr., 77, 191-199.
[Worthington 1974] Worthington, D.J.; Rosemeyer, M.A. Human glutathione reductase: purification of the crystalline enzyme from erythrocytes (1974), Eur. J. Biochem., 48, 167-177.
[Worthington 1976] Worthington, D.J.; Rosemeyer, M.A. Glutathione reductase from human erythrocytes. Catalytic properties and aggregation (1976), Eur. J. Biochem., 67, 231-238.
[Worthington 1975] Worthington, D.J.; Rosemeyer, M.A. Glutathione reductase from human erythrocytes. Molecular weight, subunit composition and aggregation properties (1975), Eur. J. Biochem., 60, 459-466.
[Nakashima 1976] Nakashima, K.; Miwa, S.; Yamauchi, K. Human erythrocyte glutathione reductase. I. Purification and properties (1976), Biochim. Biophys. Acta, 445, 309-323.
[Krohne-Ehrich 1971] Krohne-Ehrich, G.; Schirmer, R.H.; Untucht-Grau, R. Glutathione reductase from human erythrocytes (1971), Eur. J. Biochem., 80, 65-71.
[Untucht-Grau 1981] Untucht-Grau, R.; Schirmer, R.H.; Schirmer, I.; Krauth-Siegel, R.L. Glutathione reductase from human erythrocytes: amino-acid sequence of the structurally known FAD-binding domain (1981), Eur. J. Biochem., 120, 407-419.
[Bielawski 1986] Bielawski, W.; Joy, K.W. Properties of glutathione reductase from chloroplasts and roots of pea (1986), Phytochemistry, 25, 2261-2265.
[Zanetti 1979] Zanetti, G. Rabbit liver glutathione reductase. Purification and properties (1979), Arch. Biochem. Biophys., 198, 241-246.
[Zanetti 1986] Zanetti, G.; Beretta, C.; Malandra, D. Properties of rabbit liver glutathione reductase reconstituted with FAD analogs (1986), Arch. Biochem. Biophys., 244, 831-837.
[Malaisse 1985] Malaisse, W.J.; Dufrane, S.P.; Mathias, P.C.F.; Carpinelli, A.R.; Malaisse-Lagae, F.; Garcia-Morales, P.; Valverde, I.; Sener, A. The coupling of metabolic to secretory events in pancreatic islets. The possible role of glutathione reductase (1985), Biochim. Biophys. Acta, 844, 256-264.
[Carlberg 1981a] Carlberg, I.; Altmejd, B.; Mannervik, B. Purification and immunological studies of glutathione reductase from rat liver. Evidence for an antigenic determinant at the nucleotide-binding domain of the enzyme (1981), Biochim. Biophys. Acta, 677, 146-152.
[Le Trang 1983] Le Trang, N.; Bhargava, K.K.; Cerami, A. Purification of glutathione reductase from gerbil liver in two steps (1983), Anal. Biochem., 133, 94-99.
[Carlberg 1981b] Carlberg, I.; Mannervik, B. Purification and characterization of glutathione reductase from calf liver. An improved procedure for affinity chromatography on 2,5-ADP-Sepharose 4B (1981), Anal. Biochem., 116, 531-536.
[Lopez-Barea 1979] Lopez-Barea, J.; Lee, C.Y. Mouse-liver glutathione reductase. Purification, kinetics, and regulation (1979), Eur. J. Biochem., 98, 487-499.
[Wirth 1978] Wirth, E.; Latzko, E. Partial purification and properties of spinach leaf glutathione reductase (1978), Z. Pflanzenphysiol., 89, 69-75.
[Halliwell 1978] Halliwell, B.; Foyer, C.H. Properties and physiological function of a glutathione reductase purified from spinach leaves by affinity chromatography (1978), Planta, 139, 9-17.
[Mannervik 1976] Mannervik, B.; Jacobsson, K.; Boggaram, V. Purification of glutathione reductase from erythrocytes by the use of affinity chromatography on 2, 5-ADP-Sepharose 4-B (1976), FEBS Lett., 66, 221-224.
[Carlberg 1975] Carlberg, I.; Mannervik, B. Purification and characterization of the flavoenzyme glutathione reductase from rat liver (1975), J. Biol. Chem., 250, 5475-5480.
[Ida 1971a] Ida, S.; Morita, Y. Studies on respiratory enzymes in rice kernel. Part VII. Purification of an acidic flavoprotein, glutathione reductase, from rice embryos (1971), Agric. Biol. Chem., 35, 1542-1549.
[Ida 1971b] Ida, S.; Morita, Y. Studies on respiratory enzymes in rice kernel. Part VIII. Enzymatic properties and physical and chemical characterization of glutathione reductase from rice embryos (1971), Agric. Biol. Chem., 35, 1550-1557.
[Garcia-Alfonso 1993] Garcia-Alfonso, C.; Martinez-Galisteo, E.; Llobell, A.; Barcena, J.A.; Lopez-Barea, J. Horse-liver glutathione reductase: purification and characterization (1993), Int. J. Biochem., 25, 61-68.
[Hausladen 1994] Hausladen, A.; Alscher, R.G. Cold-hardiness-specific glutathione reductase isoenzymes in red spruce. Thermal dependence of kinetic parameters and possible regulatory mechanisms (1994), Plant Physiol., 105, 215-223.
[Cunningham 1994] Cunningham, M.L.; Zvelebil, M.J.J.M.; Fairlamb, A.H. Mechanism of inhibition of trypanothione reductase and glutathione reductase by trivalent organic arsenicals (1994), Eur. J. Biochem., 221, 285-295.
[Francescutti 1996] Francescutti, D.; Baldwin, J.; Lee, L.; Mutus, B. Peroxynitrite modification of glutathione reductase: modeling studies and kinetic evidence suggest the modification of tyrosines at the glutathione disulfide binding site (1996), Protein Eng., 9, 189-194.
[Iio 1993] Iio, M.; Kawaguchi, H.; Sakota, Y.; Otonari, J.; Nitahara, H. Effects of polyphenols, including flavonoids, on glutathione S-transferase and glutathione reductase (1993), Biosci. Biotechnol. Biochem., 57, 1678-1680.
[Lascano 2001] Lascano, H.R.; Casano, L.M.; Melchiorre, M.N.; Trippi, V.S. Biochemical and molecular characterisation of wheat chloroplastic glutathione reductase (2001), Biol. Plant., 44, 509-516.
[Stoll 1997] Stoll, V.S.; Simpson, S.J.; Krauth-Siegel, R.L.; Walsh, C.T.; Pai, E.F. Glutathione reductase turned into trypanothione reductase: structural analysis of an engineered change in substrate specificity (1997), Biochemistry, 36, 6437-6447.
[Carlberg 1985b] Carlberg, I.C.; Sahlman, L.; Mannervik, B. The effect of 2,4,6-trinitrobenzenesulfonate on mercuric reductase, glutathione reductase and lipoamide dehydrogenase (1985), FEBS Lett., 180, 102-106.
[Tsai 2005] Tsai, Y.C.; Hong, C.Y.; Liu, L.F.; Kao, C.H. Expression of ascorbate peroxidase and glutathione reductase in roots of rice seedlings in response to NaCl and H2O2 (2005), J. Plant Physiol., 162, 291-299.
[Erat 2005a] Erat, M.; Demir, H.; Sakiroglu, H. Purification of glutathione reductase from chicken liver and investigation of kinetic properties (2005), Appl. Biochem. Biotechnol., 125, 127-138.
[Bjoerkhem-Bergman 2002] Bjoerkhem-Bergman, L.; Jonsson, K.; Eriksson, L.C.; Olsson, J.M.; Lehmann, S.; Paul, C.; Bjornstedt, M. Drug-resistant human lung cancer cells are more sensitive to selenium cytotoxicity. Effects on thioredoxin reductase and glutathione reductase (2002), Biochem. Pharmacol., 63, 1875-1884.
[Williams 2004] Williams, A.C.; Ford, W.C. Functional significance of the pentose phosphate pathway and glutathione reductase in the antioxidant defenses of human sperm (2004), Biol. Reprod., 71, 1309-1316.
[Fujii 2002] Fujii, T.; Endo, T.; Fujii, J.; Taniguchi, N. Differential expression of glutathione reductase and cytosolic glutathione peroxidase, GPX1, in developing rat lungs and kidneys (2002), Free Radic. Res., 36, 1041-1049.
[Su 2005] Su, D.; Novoselov, S.V.; Sun, Q.A.; Moustafa, M.E.; Zhou, Y.; Oko, R.; Hatfield, D.L.; Gladyshev, V.N. Mammalian selenoprotein thioredoxin/glutathione reductase: roles in disulfide bond formation and sperm maturation (2005), J. Biol. Chem., 280, 26491-26498.
[Erat 2005b] Erat, M.; Sakiroglu, H.; Ciftci, M. Effects of some antibiotics on glutathione reductase activities from human erythrocytes in vitro and from rat erythrocytes in vivo (2005), J. Enzyme Inhib. Med. Chem., 20, 69-74.
[Minami 2003] Minami, Y.; Kohama, T.; Sekimoto, Y.J.; Akasaka, K.; Matsubara, H. Isolation and characterization of glutathione reductase from Physarum polycephalum and stage-specific expression of the enzyme in life-cycle stages with different oxidation-reduction levels (2003), J. Eukaryot. Microbiol., 50, 317-323.
[Sarma 2003] Sarma, G.N.; Savvides, S.N.; Becker, K.; Schirmer, M.; Schirmer, R.H.; Karplus, P.A. Glutathione reductase of the malarial parasite Plasmodium falciparum: crystal structure and inhibitor development (2003), J. Mol. Biol., 328, 893-907.
[Dringen 2002] Dringen, R.; Gutterer, J.M. Glutathione reductase from bovine brain (2002), Methods Enzymol., 348, 281-288.
[Rendon 2004] Rendon, J.L.; del Arenal, I.P.; Guevara-Flores, A.; Uribe, A.; Plancarte, A.; Mendoza-Hernandez, G. Purification, characterization and kinetic properties of the multifunctional thioredoxin-glutathione reductase from Taenia crassiceps metacestode (cysticerci) (2004), Mol. Biochem. Parasitol., 133, 61-69.
[Chew 2003] Chew, O.; Rudhe, C.; Glaser, E.; Whelan, J. Characterization of the targeting signal of dual-targeted pea glutathione reductase (2003), Plant Mol. Biol., 53, 341-356.
[Erat 2003] Erat, M.; Sakiroglu, H.; Ciftci, M. Purification and characterization of glutathione reductase from bovine erythrocytes (2003), Prep. Biochem. Biotechnol., 33, 283-300.
[Nagaoka 2004] Nagaoka, Y.; Iuchi, Y.; Ikeda, Y.; Fujii, J. Glutathione reductase is expressed at high levels in pancreatic islet cells (2004), Redox Rep., 9, 321-324.
[Contour-Ansel 2006] Contour-Ansel, D.; Torres-Franklin, M.L.; Cruz DE Carvalho, M.H.; DArcy-Lameta, A.; Zuily-Fodil, Y. Glutathione reductase in leaves of cowpea: cloning of two cDNAs, expression and enzymatic activity under progressive drought stress, desiccation and abscisic acid treatment (2006), Ann. Bot., 98, 1279-1287.
[Rice 2005] Rice, K.P.; Penketh, P.G.; Shyam, K.; Sartorelli, A.C. Differential inhibition of cellular glutathione reductase activity by isocyanates generated from the antitumor prodrugs Cloretazine and BCNU (2005), Biochem. Pharmacol., 69, 1463-1472.
[Pivetta 2006] Pivetta, L.A.; Dafre, A.L.; Zeni, G.; Rocha, J.B.; Farina, M. Acetaldehyde does not inhibit glutathione peroxidase and glutathione reductase from mouse liver in vitro (2006), Chem. Biol. Interact., 159, 196-204.
[Rachdan 2005] Rachdan, D.; Lou, M.F.; Harding, J.J. Glutathione reductase from human cataract lenses can be revived by reducing agents and by a molecular chaperone, alpha-crystallin (2005), Curr. Eye Res., 30, 919-925.
[Erat 2006] Erat, M.; Ciftci, M. Effect of melatonin on enzyme activities of glutathione reductase from human erythrocytes in vitro and from rat erythrocytes in vivo (2006), Eur. J. Pharmacol., 537, 59-63.
[Erat 2007] Erat, M.; Ciftci, M.; Gumustekin, K.; Gul, M. Effects of nicotine and vitamin E on glutathione reductase activity in some rat tissues in vivo and in vitro (2007), Eur. J. Pharmacol., 554, 92-97.
[Willmore 2007] Willmore, W.G.; Storey, K.B. Purification and properties of glutathione reductase from liver of the anoxia-tolerant turtle, Trachemys scripta elegans (2007), Mol. Cell. Biochem., 297, 139-149.
[Romero-Puertas 2006] Romero-Puertas, M.C.; Corpas, F.J.; Sandalio, L.M.; Leterrier, M.; Rodriguez-Serrano, M.; Del Rio, L.A.; Palma, J.M. Glutathione reductase from pea leaves: Response to abiotic stress and characterization of the peroxisomal isozyme (2006), New Phytol., 170, 43-52.
[Yannarelli 2007] Yannarelli, G.G.; Fernandez-Alvarez, A.J.; Santa-Cruz, D.M.; Tomaro, M.L. Glutathione reductase activity and isoforms in leaves and roots of wheat plants subjected to cadmium stress (2007), Phytochemistry, 68, 505-512.
[Yang 2006] Yang, M.S.; Chan, H.W.; Yu, L.C. Glutathione peroxidase and glutathione reductase activities are partially responsible for determining the susceptibility of cells to oxidative stress (2006), Toxicology, 226, 126-130.
[Hu 2007] Hu, Y.; Urig, S.; Koncarevic, S.; Wu, X.; Fischer, M.; Rahlfs, S.; Mersch-Sundermann, V.; Becker, K. Glutathione- and thioredoxin-related enzymes are modulated by sulfur-containing chemopreventive agents (2007), Biol. Chem., 388, 1069-1081.
[Tekman 2008] Tekman, B.; Ozdemir, H.; Senturk, M.; Ciftci, M. Purification and characterization of glutathione reductase from rainbow trout (Oncorhynchus mykiss) liver and inhibition effects of metal ions on enzyme activity (2008), Comp. Biochem. Physiol. C, 148, 117-121.
[Yan 2007] Yan, H.; Harding, J.J.; Xing, K.; Lou, M.F. Revival of glutathione reductase in human cataractous and clear lens extracts by thioredoxin and thioredoxin reductase, in conjunction with alpha-crystallin or thioltransferase (2007), Curr. Eye Res., 32, 455-463.
[Bulbul 2008] Bulbul, M.; Erat, M. Investigation of the effects of some sulfonamide derivatives on the activities of glucose-6-phosphate dehydrogenase, 6-phospho gluconate dehydrogenase and glutathione reductase from human erythrocytes (2008), J. Enzyme Inhib. Med. Chem., 23, 418-423.
[Ulusu 2007] Ulusu, N.N.; Tandogan, B. Purification and kinetic properties of glutathione reductase from bovine liver (2007), Mol. Cell. Biochem., 303, 45-51.
[Bashir 2007] Bashir, K.; Nagasaka, S.; Itai, R.N.; Kobayashi, T.; Takahashi, M.; Nakanishi, H.; Mori, S.; Nishizawa, N.K. Expression and enzyme activity of glutathione reductase is upregulated by Fe-deficiency in graminaceous plants (2007), Plant Mol. Biol., 65, 277-284.
[Lalaouni 2007] Lalaouni, A.; Henderson, C.; Kupper, C.; Grant, M.H. The interaction of chromium (VI) with macrophages: depletion of glutathione and inhibition of glutathione reductase (2007), Toxicology, 236, 76-81.
[Arning 2008] Arning, J.; Dringen, R.; Schmidt, M.; Thiessen, A.; Stolte, S.; Matzke, M.; Bottin-Weber, U.; Caesar-Geertz, B.; Jastorff, B.; Ranke, J. Structure-activity relationships for the impact of selected isothiazol-3-one biocides on glutathione metabolism and glutathione reductase of the human liver cell line Hep G2 (2008), Toxicology, 246, 203-212.
[Erat 2008] Erat, M.; Ozturk, L.; Casano, L.M.; Demir, Y. Effect of polyamines on glutathione reductase activity in spinach (2008), Z. Naturforsch. C, 63, 260-266.
[Burritt 2008] Burritt, D.J. The polycyclic aromatic hydrocarbon phenanthrene causes oxidative stress and alters polyamine metabolism in the aquatic liverwort Riccia fluitans L (2008), Plant Cell Environ., 31, 1416-1431.
[Sentuerk 2008] Sentuerk, M.; Guelcin, I.; Ciftci, M.; Kuefrevioglu, O.I. Dantrolene inhibits human erythrocyte glutathione reductase (2008), Biol. Pharm. Bull., 31, 2036-2039.
[Sentuerk 2009] Sentuerk, M.; Talaz, O.; Ekinci, D.; Cavdar, H.; Kuefrevio?lu, O.I. In vitro inhibition of human erythrocyte glutathione reductase by some new organic nitrates (2009), Bioorg. Med. Chem. Lett., 19, 3661-3663.
[Chen 2009] Chen, C.J.; Huang, C.Y.; Huang, J.K.; Lin, C.Y.; Lin, C.T. Cloning, expression, and purification of a functional glutathione reductase from sweet potato (Ipomoea batatas [L.] Lam): Kinetic studies and characterization (2009), J. Agric. Food Chem., 57, 4403-4408.
[Senturk 2008] Senturk, M.; Kufrevioglu, O.I.; Ciftci, M. Effects of some antibiotics on human erythrocyte glutathione reductase: an in vitro study (2008), J. Enzyme Inhib. Med. Chem., 23, 144-148.
[Senturk 2009] Senturk, M.; Irfan Kufrevioglu, O.; Ciftci, M. Effects of some analgesic anaesthetic drugs on human erythrocyte glutathione reductase: an in vitro study (2009), J. Enzyme Inhib. Med. Chem., 24, 420-424.
[Iribarne 2009] Iribarne, F.; Paulino, M.; Aguilera, S.; Tapia, O. Assaying phenothiazine derivatives as trypanothione reductase and glutathione reductase inhibitors by theoretical docking and Molecular Dynamics studies (2009), J. Mol. Graph. Model., 28, 371-381.
[Hong 2009] Hong, C.Y.; Chao, Y.Y.; Yang, M.Y.; Cho, S.C.; Huei Kao, C. Na+ but not Cl- or osmotic stress is involved in NaCl-induced expression of glutathione reductase in roots of rice seedlings (2009), J. Plant Physiol., 166, 1598-1606.
[Abd Ellah 2008] Abd Ellah, M.R.; Okada, K.; Goryo, M.; Kobayashi, S.; Oishi, A.; Yasuda, J. Total glutathione and glutathione reductase in bovine erythrocytes and liver biopsy (2008), J. Vet. Med. Sci., 70, 861-864.
[Franco 2008] Franco, J.L.; Posser, T.; Mattos, J.J.; Sanchez-Chardi, A.; Trevisan, R.; Oliveira, C.S.; Carvalho, P.S.; Leal, R.B.; Marques, M.R.; Bainy, A.C.; Dafre, A.L. Biochemical alterations in juvenile carp (Cyprinus carpio) exposed to zinc: glutathione reductase as a target (2008), Mar. Environ. Res., 66, 88-89.
[Rousar 2010] Rousar, T.; Parik, P.; Kucera, O.; Bartos, M.; Cervinkova, Z. Glutathione reductase is inhibited by acetaminophen-glutathione conjugate in vitro (2010), Physiol. Res., 59, 225-232.
[Ding 2009] Ding, S.; Lu, Q.; Zhang, Y.; Yang, Z.; Wen, X.; Zhang, L.; Lu, C. Enhanced sensitivity to oxidative stress in transgenic tobacco plants with decreased glutathione reductase activity leads to a decrease in ascorbate pool and ascorbate redox state (2009), Plant Mol. Biol., 69, 577-592.
[Kertulis-Tartar 2009] Kertulis-Tartar, G.M.; Rathinasabapathi, B.; Ma, L.Q. Characterization of glutathione reductase and catalase in the fronds of two Pteris ferns upon arsenic exposure (2009), Plant Physiol. Biochem., 47, 960-965.
[Marty 2009] Marty, L.; Siala, W.; Schwarzlaender, M.; Fricker, M.D.; Wirtz, M.; Sweetlove, L.J.; Meyer, Y.; Meyer, A.J.; Reichheld, J.P.; Hell, R. The NADPH-dependent thioredoxin system constitutes a functional backup for cytosolic glutathione reductase in Arabidopsis (2009), Proc. Natl. Acad. Sci. USA, 106, 9109-9114.
[Tandogan 2010a] Tandogan, B.; Ulusu, N.N. Purification and kinetics of bovine kidney cortex glutathione reductase (2010), Protein Pept. Lett., 17, 667-674.
[Grellier 2010] Grellier, P.; Maroziene, A.; Nivinskas, H.; Sarlauskas, J.; Aliverti, A.; Cenas, N. Antiplasmodial activity of quinones: roles of aziridinyl substituents and the inhibition of Plasmodium falciparum glutathione reductase (2010), Arch. Biochem. Biophys., 494, 32-39.
[Zhao 2009b] Zhao, Y.; Seefeldt, T.; Chen, W.; Carlson, L.; Stoebner, A.; Hanson, S.; Foll, R.; Matthees, D.P.; Palakurthi, S.; Guan, X. Increase in thiol oxidative stress via glutathione reductase inhibition as a novel approach to enhance cancer sensitivity to X-ray irradiation (2009), Free Radic. Biol. Med., 47, 176-183.
[Tandogan 2010b] Tandogan, B.; Ulusu, N.N. Inhibition of purified bovine liver glutathione reductase with some metal ions (2010), J. Enzyme Inhib. Med. Chem., 25, 68-73.
[Can 2010] Can, B.; Kulaksiz Erkmen, G.; Dalmizrak, O.; Ogus, I.H.; Ozer, N. Purification and characterisation of rat kidney glutathione reductase (2010), Protein J., 29, 250-256.
[Tandogan 2011] Tandogan, B.; Guevenc, A.; Calis, I.; Ulusu, N.N. In vitro effects of compounds isolated from Sideritis brevibracteata on bovine kidney cortex glutathione reductase (2011), Acta Biochim. Pol., 58, 471-475.
[Al-Senaidy 2010] Al-Senaidy, A. Purification and characterization of glutathione reductase from camel (Camelus dromedaries) erythrocytes (2010), Eur. J. Sci. Res., 48, 142-154.
[Karaman 2012] Karaman, M.; Akkemik, E.; Budak, H.; Ciftci, M. In vitro effects of some drugs on human erythrocyte glutathione reductase (2012), J. Enzyme Inhib. Med. Chem., 27, 18-23.
[Ekinci 2013] Ekinci, D.; Sentuerk, M. Assesment of metal inhibition of antioxidant enzyme glutathione reductase from rainbow trout liver (2013), J. Enzyme Inhib. Med. Chem., 28, 11-15.
[Yadav 2013] Yadav, S.S.; Srikanth, E.; Singh, N.; Rathaur, S. Identification of GR and TrxR systems in Setaria cervi: Purification and characterization of glutathione reductase (2013), Parasitol. Int., 62, 193-198.
[Wu 2013] Wu, T.M.; Lin, W.R.; Kao, Y.T.; Hsu, Y.T.; Yeh, C.H.; Hong, C.Y.; Kao, C.H. Identification and characterization of a novel chloroplast/mitochondria co-localized glutathione reductase 3 involved in salt stress response in rice (2013), Plant Mol. Biol., 83, 379-390.
[Mhamdi 2010] Mhamdi, A.; Hager, J.; Chaouch, S.; Queval, G.; Han, Y.; Taconnat, L.; Saindrenan, P.; Gouia, H.; Issakidis-Bourguet, E.; Renou, J.P.; Noctor, G. Arabidopsis GLUTATHIONE REDUCTASE1 plays a crucial role in leaf responses to intracellular hydrogen peroxide and in ensuring appropriate gene expression through both salicylic acid and jasmonic acid signaling pathways (2010), Plant Physiol., 153, 1144-1160.
[Tandogan 2010c] Tandogan, B.; Ulusu, N.N. Comparative in vitro effects of some metal ions on bovine kidney cortex glutathione reductase (2010), Prep. Biochem. Biotechnol., 40, 405-411.
[Garnik 2016] Garnik, E.Y.; Belkov, V.I.; Tarasenko, V.I.; Korzun, M.A.; Konstantinov, Y.M. Glutathione reductase gene expression depends on chloroplast signals in Arabidopsis thaliana (2016), Biochemistry (Moscow), 81, 364-372 .
[Ding 2016] Ding, S.; Jiang, R.; Lu, Q.; Wen, X.; Lu, C. Glutathione reductase 2 maintains the function of photosystem II in Arabidopsis under excess light (2016), Biochim. Biophys. Acta, 1857, 665-677 .
[Parrilha 2014] Parrilha, G.L.; Ferraz, K.S.; Lessa, J.A.; de Oliveira, K.N.; Rodrigues, B.L.; Ramos, J.P.; Souza-Fagundes, E.M.; Ott, I.; Beraldo, H. Metal complexes with 2-acetylpyridine-N(4)-orthochlorophenylthiosemicarbazone cytotoxicity and effect on the enzymatic activity of thioredoxin reductase and glutathione reductase (2014), Eur. J. Med. Chem., 84, 537-544 .
[Adem 2016] Adem, S.; Ciftci, M. Purification and Characterization of glucose 6-phosphate dehydrogenase, 6-phosphogluconate dehydrogenase, and glutathione reductase from rat heart and inhibition effects of furosemide, digoxin, and dopamine on the enzymes aActivities (2016), J. Biochem. Mol. Toxicol., 30, 295-301 .
[Dawson 2017] Dawson, N.J.; Storey, K.B. Passive regeneration of glutathione Glutathione reductase regulation from the freeze-tolerant North American wood frog, Rana sylvatica (2017), J. Exp. Biol., 220, 3162-3171 .
[Yu 2013] Yu, X.; Pasternak, T.; Eiblmeier, M.; Ditengou, F.; Kochersperger, P.; Sun, J.; Wang, H.; Rennenberg, H.; Teale, W.; Paponov, I.; Zhou, W.; Li, C.; Li, X.; Palme, K. Plastid-localized glutathione reductase2-regulated glutathione redox status is essential for Arabidopsis root apical meristem maintenance (2013), Plant Cell, 25, 4451-4468 .
[Deng 2015] Deng, Z.; Zhao, M.; Liu, H.; Wang, Y.; Li, D. Molecular cloning, expression profiles and characterization of a glutathione reductase in Hevea brasiliensis (2015), Plant Physiol. Biochem., 96, 53-63 .
[Gonul Baltaci 2018] Gonul Baltaci, N.; Guler, C.; Ceylan, H.; Kalin, S.N.; Adem, S.; Kocpinar, E.F.; Erdogan, O.; Budak, H. In vitro and in vivo effects of iron on the expression and activity of glucose 6-phosphate dehydrogenase, 6-phosphogluconate dehydrogenase, and glutathione reductase in rat spleen (2018), J. Biochem. Mol. Toxicol., 2018, e22229 .
[Harasgama 2020] Harasgama, J.C.; Kasthuriarachchi, T.D.W.; Kwon, H.; Wan, Q.; Lee, J. Molecular and functional characterization of a mitochondrial glutathione reductase homolog from redlip mullet (Liza haematocheila) Disclosing its antioxidant properties in the fish immune response mechanism (2020), Dev. Comp. Immunol., 113, 103785 .
[Venancio-Brochi 2021] Venancio-Brochi, J.C.; Pereira, L.M.; Calil, F.A.; Teixeira, O.; Baroni, L.; Abreu-Filho, P.G.; Braga, G.U.L.; Nonato, M.C.; Yatsuda, A.P. Glutathione reductase A cytoplasmic antioxidant enzyme and a potential target for phenothiazinium dyes in Neospora caninum (2021), Int. J. Biol. Macromol., 187, 964-975 .
[Hoffmann 2017] Hoffmann, C.; Dietrich, M.; Herrmann, A.K.; Schacht, T.; Albrecht, P.; Methner, A. Dimethyl fumarate induces glutathione recycling by upregulation of glutathione reductase (2017), Oxid. Med. Cell. Longev., 2017, 6093903 .
[Liu 2020] Liu, H.J.; Wang, X.; Yang, Z.L.; Ren, L.L.; Qian, T.T. Identification and biochemical characterization of the glutathione reductase family from Populus trichocarpa (2020), Plant Sci., 294, 110459 .